Thiamine diphosphate biosynthesis in Cereibacter sphaeroides (strain ATCC 17023 / DSM 158 / JCM 6121 / CCUG 31486 / LMG 2827 / NBRC 12203 / NCIMB 8253 / ATH 2.4.1.) (Rhodobacter sphaeroides)

Class: Cofactor biosynthesis

Sub-pathway: 4-methyl-5-(2-phosphoethyl)-thiazole from 5-(2-hydroxyethyl)-4-methylthiazole
Step 1 of 1: Hydroxyethylthiazole kinase, gene thiM (RHOS4_22550), UniProt Q3J061, EC 2.7.1.50
  5-(2-hydroxyethyl)-4-methylthiazole + ATP = 4-methyl-5-(2-phosphooxyethyl)-thiazole + ADP + H(+) [RHEA:24212]
  Cofactors: Mg(2+)
  Evidence for the pathway: by sequence model
